# STAT2 mutation
KEGG variant 6773v1, Homo sapiens
Type: Loss of function
Gene: STAT2  signal transducer and activator of transcription 2

## Variations
* mutations; OmimVar: 600556

## Networks
* JAK-STAT signaling (nt06518)
* Necroptosis (nt06527)

## Diseases
* Disorders of innate immunity (H02525)

## References
* Luo Y et al. JAK-STAT signaling in human disease: From genetic syndromes to clinical inhibition. J Allergy Clin Immunol 148:911-925 (2021) doi:10.1016/j.jaci.2021.08.004
* Zhang Q et al. Recessive inborn errors of type I IFN immunity in children with COVID-19 pneumonia. J Exp Med 219:e20220131 (2022) doi:10.1084/jem.20220131
